MNXR186467: 20-dihydro-chaetoglobosin A oxidase

Reaction: 20-dihydro-chaetoglobosin A (MNXM1104975) + NAD(P)H (MNXM162231) + O2 (MNXM735438) = chaetoglobosin A (MNXM1363654) + NAD(P) (MNXM137) + 2 H2O (WATER)
Not balanced or not checked.
Compounds:
- 20-dihydro-chaetoglobosin A (MNXM1104975; metacycM:CPD-17432), C32H38N2O5, charge 0, SMILES C/C1=C\[C@@H](C)C/C=C/[C@H]2[C@@H]3O[C@]3(C)[C@@H](C)[C@H]3[C@H](CC4=CNC5=CC=CC=C45)NC(=O)[C@]32C(=O)/C=C/[C@H](O)[C@@H]1O
- NAD(P)H (MNXM162231; metacycM:NADH-P-OR-NOP), C21H26N7O14P2*, charge -2, SMILES [*]O[C@@H]1[C@H](O)[C@@H](COP(=O)([O-])OP(=O)([O-])OC[C@H]2O[C@@H](N3C=CCC(C(N)=O)=C3)[C@H](O)[C@@H]2O)O[C@H]1N1C=NC2=C1N=CN=C2N
- O2 (MNXM735438; chebi:15379), O2, charge 0, SMILES O=O
- chaetoglobosin A (MNXM1363654; chebi:68798), C32H36N2O5, charge 0, SMILES C/C1=C\[C@@H](C)C/C=C/[C@H]2[C@@H]3O[C@]3(C)[C@@H](C)[C@H]3[C@H](CC4=CNC5=CC=CC=C45)NC(=O)[C@]32C(=O)/C=C/C(=O)[C@@H]1O
- NAD(P) (MNXM137; metacycM:NAD-P-OR-NOP), C21H25N7O14P2*, charge -1, SMILES [*]O[C@@H]1[C@H](O)[C@@H](COP(=O)([O-])OP(=O)([O-])OC[C@H]2O[C@@H]([N+]3=CC=CC(C(N)=O)=C3)[C@H](O)[C@@H]2O)O[C@H]1N1C=NC2=C(N)N=CN=C21
- H2O (WATER; mnx:WATER), H2O, charge 0, SMILES [H]O[H]

The same reaction in each source database:
- ModelSEED rxn45729 (20-dihydro-chaetoglobosin A oxidase): O2 + H+ + NADH-P-OR-NOP + 20-dihydro-chaetoglobosin A = 2 H2O + NAD-P-OR-NOP + chaetoglobosin A
